MNXR130741: hexokinase

Reaction: 2-Deoxy-2-fluoro-D-glucose 6-phosphate + ADP = 2-deoxy-2-fluoro-D-glucose + ATP
Not balanced or not checked.
Compounds:
- 2-Deoxy-2-fluoro-D-glucose 6-phosphate (MNXM165899; sabiorkM:21358)
- ADP (MNXM40333; chebi:456216), C10H12N5O10P2, charge -3, SMILES NC1=NC=NC2=C1N=CN2[C@@H]1O[C@H](COP(=O)([O-])OP(=O)([O-])[O-])[C@@H](O)[C@H]1O
- 2-deoxy-2-fluoro-D-glucose (MNXM34998; chebi:49137)
- ATP (MNXM3; chebi:30616), C10H12N5O13P3, charge -4, SMILES NC1=NC=NC2=C1N=CN2[C@@H]1O[C@H](COP(=O)([O-])OP(=O)([O-])OP(=O)([O-])[O-])[C@@H](O)[C@H]1O
EC numbers: 2.7.1.1 (hexokinase)

The same reaction in each source database:
- SABIO-RK 11727: ATP + 2-Deoxy-2-fluoro-D-glucose = ADP + 2-Deoxy-2-fluoro-D-glucose 6-phosphate
